Decrease, histaminergic neuron excitation leads to N/A, sedation
Key event relationship 649, AOP-Wiki
Upstream event: Decrease, histaminergic neuron excitation
Downstream event: N/A, sedation

Part of:
- Histamine (H2) receptor antagonism leading to reduced survival (AOP 99)